Equation: taurochenodeoxycholate + H2O = chenodeoxycholate + taurine
Left side:
- taurochenodeoxycholate: CHEBI:9407; formula C26H44NO6S, charge -1; SMILES C[C@H](CCC(=O)NCCS(=O)(=O)[O-])[C@H]1CC[C@H]2[C@@H]3[C@H](O)C[C@@H]4C[C@H](O)CC[C@]4(C)[C@H]3CC[C@]12C
- H2O [water]: CHEBI:15377; formula H2O, charge 0; SMILES O
Right side:
- chenodeoxycholate: CHEBI:36234; formula C24H39O4, charge -1; SMILES C[C@H](CCC(=O)[O-])[C@H]1CC[C@H]2[C@@H]3[C@H](O)C[C@@H]4C[C@H](O)CC[C@]4(C)[C@H]3CC[C@]12C
- taurine [taurine zwitterion]: CHEBI:507393; formula C2H7NO3S, charge 0; SMILES [NH3+]CCS(=O)(=O)[O-]
Reaction SMILES (left to right): [H][C@@]12C[C@H](O)CC[C@]1(C)[C@@]1([H])CC[C@@]3(C)[C@@]([H])(CC[C@]3([H])[C@H](C)CCC(=O)NCCS(=O)(=O)[O-])[C@]1([H])[C@H](O)C2.[H]O[H]>>[H][C@@]12C[C@H](O)CC[C@]1(C)[C@@]1([H])CC[C@@]3(C)[C@@]([H])(CC[C@]3([H])[C@H](C)CCC(=O)[O-])[C@]1([H])[C@H](O)C2.[NH3+]CCS(=O)(=O)[O-]
Status: approved, chemically balanced.

Enzymes curated in Swiss-Prot (7 proteins, 7 organisms):
- Bifidobacterium longum: bsh (Q9KK62; physiological direction left-to-right; experimental; PMID:10831430, PMID:16905539)
- Lactiplantibacillus plantarum (strain ATCC BAA-793 / NCIMB 8826 / WCFS1) (Lactobacillus plantarum): cbh (Q06115; physiological direction left-to-right; experimental; PMID:1476424)
- Lactobacillus acidophilus: bsh (A5HKP3; physiological direction left-to-right; experimental; PMID:18388461)
- Lactobacillus gasseri (strain ATCC 33323 / DSM 20243 / BCRC 14619 / CIP 102991 / JCM 1131 / KCTC 3163 / NCIMB 11718 / NCTC 13722 / AM63): bsh (A0A805Z5R7; physiological direction left-to-right; experimental; PMID:34066735)
- Bifidobacterium animalis subsp. lactis (strain AD011): bsh (B8DUI5; physiological direction left-to-right; by similarity)
- Bifidobacterium longum subsp. longum (strain ATCC 15707 / DSM 20219 / JCM 1217 / NCTC 11818 / E194b): bsh (P0DXD2; physiological direction left-to-right; by similarity)
- Clostridium perfringens (strain 13 / Type A): cbh (P54965; physiological direction left-to-right; by similarity)

Literature: PMID:10831430, PMID:12810727

Enzyme classification: EC 3.5.1.74, chenodeoxycholoyltaurine hydrolase
Gene Ontology function: GO:0047742 chenodeoxycholoyltaurine hydrolase activity
Cross-references: MetaCyc CHENODEOXYCHOLOYLTAURINE-HYDROLASE-RXN; KEGG R03977
Rhea entry RHEA:16309.
